Type: chemical
Organism: Homo sapiens

Targets:
[this chemical] down-regulates the activity of VCP by chemical inhibition. PMID 21383145

Regulator: N2,N4-Dibenzylquinazoline-2,4-diamine
Identifier: CID:676352